Automatic matches of the figure's words to Homo sapiens gene names (unchecked): XRCC4

Caption: Schematic depiction of the nonhomologous end-joining (NHEJ) pathway. NHEJ is initiated by the Ku70-Ku80 complex (Ku) that recognizes DNA double-strand breaks (DSBs) and recruits DNA-PK. If the DNA ends cannot be ligated directly due to complex DNA damage, end resection is carried out by the Artemis endonuclease. The removed strand segments are resynthesized by a DNA polymerase (pol), before ligation is carried out by the DNA ligase 4–XRCC4 complex.
Paper: Biological and Therapeutic Relevance of Nonreplicative DNA Polymerases to Cancer. Jason L. Parsons, et al. Antioxid Redox Signal. 2013 Mar 10;18(8):851-873. PMC3557440, F3
Pathway figure: Schematic depiction of the nonhomologous end-joining (NHEJ) pathway
